protein SAMPylation and SAMP-mediated thiolation (MetaCyc pathway; reactions matched in BKMS-react)

1. carboxyadenylated [SAMP] C-terminal glycine + [protein]-S-sulfanyl-L-cysteine + reduced two electron carrier = thiocarboxylated [SAMP] C-terminal glycine + [protein]-L-cysteine + AMP + H+ + oxidized electron carrier
   enzyme:  (EC 2.8.1)
   note: This is a hypothetical reaction suggested by |CITS: [21368171]| and |CITS: [27459543]|.; natural substrates, generic, protein
   ids: MetaCyc RXN-18691
2. S-[SAMP]-[E1 SAMP-activating enzyme]-L-cysteine + [protein]-L-lysine = N6-SAMP-[protein]-L-lysine + [E1 SAMP-activating enzyme]-L-cysteine + H+
   enzyme:  (EC 2.3.2)
   note: natural substrates, protein
   ids: MetaCyc RXN-18692
3. thiocarboxylated [SAMP] C-terminal glycine + uridine34 in tRNA + ATP + H2O = [SAMP] C-terminal glycine + 2-thiouridine34 in tRNA + AMP + diphosphate + H+
   enzyme: tRNA-uridine 2-sulfurtransferase (EC 2.8.1.13) [Saccharomyces cerevisiae S288C SLM3; Escherichia coli K-12 mnmA; Bacillus subtilis subsp. subtilis str. 168 mnmA]
   note: This is a hypothetical reaction proposed by |CITS: [27459543]|.; natural substrates, nucleotide, protein
   ids: MetaCyc RXN-18693
4. cyclic pyranopterin phosphate + thiocarboxylated [SAMP] C-terminal glycine + H2O = [SAMP] C-terminal glycine + molybdopterin + H+
   enzyme: molybdopterin synthase (EC 2.8.1.12) [Homo sapiens MOCS2; Mus musculus Mocs2; Escherichia coli K-12 moaE; Arabidopsis thaliana MOCS2; Bacillus subtilis subsp. subtilis str. 168 moaE]
   note: This is a hypothetical reaction proposed by |CITS: [27459543]|.; natural substrates, protein
   ids: MetaCyc RXN-18694
5. [E1 SAMP-activating enzyme]-L-cysteine + carboxyadenylated [SAMP] C-terminal glycine = S-[SAMP]-[E1 SAMP-activating enzyme]-L-cysteine + AMP + H+
   enzyme: no enzyme assigned
   note: natural substrates, protein
   ids: MetaCyc RXN-18690
6. [SAMP] C-terminal glycine + ATP + H+ = carboxyadenylated [SAMP] C-terminal glycine + diphosphate
   enzyme: SAMP-activating enzyme (EC 2.7.7.100)
   note: natural substrates, protein
   ids: MetaCyc RXN-18689
Gene names in square brackets are Swiss-Prot proteins with that EC number.